A KEGG ortholog group

Functional classification
KEGG Orthology (KO) > Not Included in Pathway or Brite > Unclassified: metabolism > Glycan metabolism

Name of this ortholog: teichuronic acid biosynthesis protein TuaF
KEGG ortholog K16706
Symbol: tuaF

Genes in model organisms
Bacillus subtilis subsp. subtilis 168: tuaF

References
Soldo B et al. Teichuronic acid operon of Bacillus subtilis 168. Mol Microbiol 31:795-805 (1999) doi:10.1046/j.1365-2958.1999.01218.x
